Reaction: trans-Dec-2-enoyl-CoA reductase
KEGG reaction R04753

## Equation
Decanoyl-CoA + NADP+ <=> trans-Dec-2-enoyl-CoA + NADPH + H+

## Compounds
NADPH (C00005, C21H30N7O17P3)
NADP+ (C00006, C21H29N7O17P3)
H+ (C00080, H)
Decanoyl-CoA (C05274, C31H54N7O17P3S)
trans-Dec-2-enoyl-CoA (C05275, C31H52N7O17P3S)

## Substrate-product pairs
NADPH / NADP+ (RC00001)
Decanoyl-CoA / trans-Dec-2-enoyl-CoA (RC00052)

## Pathways
Fatty acid elongation (map00062)
Metabolic pathways (map01100)
Fatty acid metabolism (map01212)

## Modules
Fatty acid elongation in mitochondria (M00085)

## Enzymes
trans-2-enoyl-CoA reductase (NADPH) (EC 1.3.1.38)
acyl-CoA dehydrogenase (NADP+) (EC 1.3.1.8)

## Orthologs
mitochondrial enoyl-[acyl-carrier protein] reductase / trans-2-enoyl-CoA reductase (MECR, NRBF1, K07512): human MECR; budding yeast ETR1; Arabidopsis AT3G45770
